Dicyanocobinamide salvage pathway: steps and enzymes across species

Class: Cofactor biosynthesis. Curated in 2 organisms.

Members:
- Adenosylcobinamide amidohydrolase (EC 3.5.1.90), 2 proteins: adenosylcob(III)inamide + H2O = (R)-1-aminopropan-2-ol + adenosylcob(III)yrate
